LINC00616 (Homo sapiens): relations recorded in Comparative Toxicogenomics Database

LINC00616 is affected by S-(1,2-dichlorovinyl)-L-cysteine [PMID 35811015]; bisphenol A [PMID 31601247]; fulvestrant [PMID 31601247]; lipopolysaccharide [PMID 35811015].